Text mining of the figure suggests these Homo sapiens genes: BRIP1, XRCC2, RAD51C, BRCA2, PALB2, RAD51, ERCC4, USP1

Caption: FA/BRCA DNA damage response pathway. This figure is updated from [].
Paper: Current Knowledge and Priorities for Future Research in Late Effects after Hematopoietic Cell Transplantation for Inherited Bone Marrow Failure Syndromes: Consensus Statement from the Second Pediatric Blood and Marrow Transplant Consortium International Conference on Late Effects after Pediatric Hematopoietic Cell Transplantation. Andrew C. Dietz, et al. Biol Blood Marrow Transplant. ;23(5):726-735. PMC5423755, F1
Pathway figure: FA/BRCA DNA damage response pathway
